Organism: Homo sapiens

Regulation collected from pathway and interaction resources:
1. AR (Androgen receptor) regulates transcription of [this gene product] [HTRIdb; PMID 20610535]
2. Binding partners, no direction known: YWHAQ [HINT, IntAct, SPIKE; PMID 17353931, 33961781, 17145710]

Intercellular roles and location: intracellular, plasma membrane

Target: SPIRE1
Identifier: Q08AE8
Protein name: Protein spire homolog 1